Ligand: amantadine
Type: synthetic organic, approved drug

Targets:
1. GluN2A [GRIN2A] (channel blocker, non-selective; human; GluN2C = GluN2D ≥ GluN2B ≥ GluN2A)
2. GluN2B [GRIN2B] (channel blocker, non-selective; human; GluN2C = GluN2D ≥ GluN2B ≥ GluN2A)
3. GluN2C [GRIN2C] (channel blocker, non-selective; pIC50 4.7; human; GluN2C = GluN2D ≥ GluN2B ≥ GluN2A; PMID 17303642)
4. GluN2D [GRIN2D] (channel blocker, non-selective; human; GluN2C = GluN2D ≥ GluN2B ≥ GluN2A)